Wnt signaling in cell polarity
Caenorhabditis elegans pathway, WikiPathways WP2222
Classified as: Wnt signaling, the planar cell polarity pathway; Wnt signaling pathway

The Wnt pathway functions in many aspects of vulval development, it is required in the specification of vulval precursor cell competance, regulation of vulval induction, and the establishment of polarity of the P7.p cell, as diagrammed here.

How the pathway is wired:
- LIN-44 -> LIN-17
- LIN-17 -> POP-1
- MOM-2 -> LIN-18
- LIN-18 -> POP-1
- CWN-1 -> LIN-17
- CWN-1 -> CWN-1
- CWN-1 -> LIN-18

Also drawn, without a connecting line: lin-11

Members (7): lin-11, lin-44, cwn-1, mom-2, lin-17, lin-18, pop-1

Diagram labels: LIGAND; RECEPTOR; TRANSCRIPTIONAL REGULATOR; TARGET GENES
Literature for components:
- LIN-44: PMID 18050418
- CWN-1: PMID 18050418
- MOM-2: PMID 18050418
- LIN-17: PMID 18050418
- LIN-18: PMID 18050418
- POP-1: PMID 18050418
References:
- Sternberg PW (2005) Vulval development. WormBook. PMID 18050418